Drug: Xamoterol (USAN)
KEGG drug D06328

Properties:
Formula: C16H25N3O5
Exact mass: 339.1794
Mol weight: 339.39

Efficacy:
Cardiotonic, beta1-Adrenergic receptor partial agonist

Targets:
ADRB1

Pathways of the targets:
Neuroactive ligand-receptor interaction (hsa04080)
Adrenergic signaling in cardiomyocytes (hsa04261)

Class:
Cardiovascular agent
DG01703  Cardiotonic

Classification:
Anatomical Therapeutic Chemical (ATC) classification > C CARDIOVASCULAR SYSTEM > C01 CARDIAC THERAPY > C01C CARDIAC STIMULANTS EXCL. CARDIAC GLYCOSIDES > C01CX Other cardiac stimulants > C01CX07 Xamoterol
Drug groups > Cardiovascular agent > DG01703  Cardiotonic > DG00231  Xamoterol
Target-based classification of drugs > G Protein-coupled receptors > Rhodopsin family > Adrenaline > ADRB1

Comment:
Same as: C11775
ATC code: C01CX07
Chemical structure group: DG00231

Cross-references:
CAS: 81801-12-9
PubChem: 47207985
ChEBI: 10055
LigandBox: D06328
J-GLOBAL: J260.445K
